# STAU2
Organism: Homo sapiens
Identifier: Q9NUL3
Protein name: Double-stranded RNA-binding protein Staufen homolog 2

Regulation collected from pathway and interaction resources:
- E2F4 (Transcription factor E2F4) regulates transcription of STAU2 [HTRIdb; PMID 17531812]
- FOXP3 (Forkhead box protein P3) regulates transcription of STAU2 [HTRIdb; PMID 20554955]
- Binding partners, no direction known: CEP126 [HPRD, SPIKE; PMID 16169070, 17145710]; EIF2AK2 [HINT, InnateDB, IntAct; PMID 21903422, 32707033]

Intercellular roles and location: intracellular